Rcbtb2 (MGI:MGI:1917200)
GO-CAM causal activity model. Organism: Mus musculus.

Annotated activities:
- Rcbtb2 has no recorded biological process [no data found: GO_REF:0000015]
- Rcbtb2 has no recorded molecular function [no data found: GO_REF:0000015]
Other statements:
- Rcbtb2 (located in acrosomal vesicle (part of spermatid)) [direct assay: PMID 22768142]